L-methionine biosynthesis via de novo pathway in Haloferax volcanii (strain ATCC 29605 / DSM 3757 / JCM 8879 / NBRC 14742 / NCIMB 2012 / VKM B-1768 / DS2) (Halobacterium volcanii)

Class: Amino-acid biosynthesis

Sub-pathway: O-acetyl-L-homoserine from L-homoserine
Step 1 of 1: Homoserine O-acetyltransferase, gene metXA (HVO_2998), UniProt D4GY94, EC 2.3.1.31
  L-homoserine + acetyl-CoA = O-acetyl-L-homoserine + CoA [RHEA:13701] PMID:28581482
  Location: Cytoplasm
  Evidence for the pathway: by sequence model
